Organism: Corynebacterium urealyticum (strain ATCC 43042 / DSM 7109)

Member: D-alanine--D-alanine ligase, gene ddl (cu0778), UniProt B1VG49, EC 6.3.2.4
  2 D-alanine + ATP = D-alanyl-D-alanine + ADP + phosphate + H(+) [RHEA:11224]
  Cofactors: Mg(2+), Mn(2+)
  Location: Cytoplasm
  Evidence for the pathway: by sequence model
Member: Phospho-N-acetylmuramoyl-pentapeptide-transferase, gene mraY (cu1208), UniProt B1VHC7, EC 2.7.8.13
  UDP-N-acetyl-alpha-D-muramoyl-L-alanyl-gamma-D-glutamyl-meso-2,6-diaminopimeloyl-D-alanyl-D-alanine + di-trans,octa-cis-undecaprenyl phosphate = di-trans,octa-cis-undecaprenyl diphospho-N-acetyl-alpha-D-muramoyl-L-alanyl-D-glutamyl-meso-2,6-diaminopimeloyl-D-alanyl-D-alanine + UMP [RHEA:28386]
  Cofactors: Mg(2+)
  Location: Cell membrane; Multi-pass membrane protein
  Function: Catalyzes the initial step of the lipid cycle reactions in the biosynthesis of the cell wall peptidoglycan: transfers peptidoglycan precursor phospho-MurNAc-pentapeptide from UDP-MurNAc-pentapeptide onto the lipid carrier undecaprenyl phosphate, yielding undecaprenyl-pyrophosphoryl-MurNAc-pentapeptide, known as lipid I.
  Evidence for the pathway: by sequence model
Member: UDP-N-acetylmuramate--L-alanine ligase, gene murC (cu1204), UniProt B1VHC3, EC 6.3.2.8
  UDP-N-acetyl-alpha-D-muramate + L-alanine + ATP = UDP-N-acetyl-alpha-D-muramoyl-L-alanine + ADP + phosphate + H(+) [RHEA:23372]
  Location: Cytoplasm
  Evidence for the pathway: by sequence model
Member: UDP-N-acetylmuramoylalanine--D-glutamate ligase, gene murD (cu1207), UniProt B1VHC6, EC 6.3.2.9
  UDP-N-acetyl-alpha-D-muramoyl-L-alanine + D-glutamate + ATP = UDP-N-acetyl-alpha-D-muramoyl-L-alanyl-D-glutamate + ADP + phosphate + H(+) [RHEA:16429]
  Location: Cytoplasm
  Evidence for the pathway: by sequence model

Pathway: peptidoglycan biosynthesis (cell wall biogenesis) in Corynebacterium urealyticum (strain ATCC 43042 / DSM 7109).
